Type: synthetic organic

Targets:
1. component of inhibitor of nuclear factor kappa B kinase complex [CHUK] (inhibitor, inhibition; pIC50 4.8; human; PMID 19168710)
2. inhibitor of nuclear factor kappa B kinase subunit beta [IKBKB] (inhibitor, inhibition, selective; pIC50 7.4; human; PMID 19168710)

Ligand: PHA-408